Type: chemical
Organism: Homo sapiens

Targets:
- [this chemical] up-regulates CEBPA (indirect). PMID 11279134
- [this chemical] up-regulates CEBPB (indirect). PMID 11279134
- [this chemical] increases the expression of CEBPD (indirect). PMID 8754811
- [this chemical] increases the expression of GLUL (indirect). PMID 8099704
- [this chemical] up-regulates PPARG (indirect). PMID 11279134
- [this chemical] increases the expression of PPARG (indirect). PMID 11279134
- [this chemical] up-regulates SCNN1A (indirect). PMID 10722699
- [this chemical] up-regulates the activity of NR3C1 by chemical activation. PMID 8282004
- [this chemical] up-regulates NR3C1 by chemical activation. PMID 27660409, PMID 20956975
- [this chemical] down-regulates the activity of NR3C2 by chemical inhibition. PMID 8282004

Regulator: dexamethasone
Identifier: CHEBI:41879